Organism: Homo sapiens
Category: Metabolic

Description:
Kappadione is a drug that is not metabolized by the human body as determined by current research and biotransformer analysis. Kappadione passes through the liver and is then excreted from the body mainly through the kidney.

Proteins:
Solute carrier organic anion transporter family member 1B1 (SLCO1B1, Q9Y6L6)

Compounds and other labels in the diagram:
Liver

References:
PMID 29126136

Pathway: Kappadione Drug Metabolism (PW132275)